superpathway of L-cysteine biosynthesis (mammalian)

Organism: Homo sapiens
Source: HumanCyc (gene list; steps from MetaCyc)

Steps:
[L-methionine degradation I (to L-homocysteine)]
1. H2O + L-methionine + ATP => diphosphate + phosphate + S-adenosyl-L-methionine (EC 2.5.1.6; S-ADENMETSYN-RXN)
   enzyme: Methionine adenosyltransferase 2 subunit beta, encoded by MAT2B
   enzyme: S-adenosylmethionine synthetase isoform type-1, encoded by MAT1A
   enzyme: S-adenosylmethionine synthetase isoform type-2, encoded by MAT2A
2. S-adenosyl-L-methionine + a demethylated methyl acceptor => S-adenosyl-L-homocysteine + a methylated methyl acceptor + H+ (EC 2.1.1; RXN-7605)
3. S-adenosyl-L-homocysteine + H2O => L-homocysteine + adenosine (EC 3.3.1.1; ADENOSYLHOMOCYSTEINASE-RXN)
   enzyme: adenosylhomocysteinase, encoded by AHCY
[cysteine biosynthesis/homocysteine degradation]
4. L-serine + L-homocysteine <=> H2O + L-cystathionine (EC 4.2.1.22; CYSTATHIONINE-BETA-SYNTHASE-RXN)
   enzyme: Cystathionine beta-synthase, encoded by CBS; located in cytoplasm
5. H2O + L-cystathionine => ammonia + H+ + L-cysteine + 2-oxobutanoate (EC 4.4.1.1; CYSTAGLY-RXN)
   enzyme: Cystathionine gamma-lyase, encoded by CTH

Genes (8): MAT2B, MAT1A, MAT2A, AHCY, CBS, CTH, AHCYL1, AHCYL2

Identifier: PWY-6292
Pathway class: L-cysteine Biosynthesis
Sub-pathways: cysteine biosynthesis/homocysteine degradation; L-methionine degradation I (to L-homocysteine)
Linked pathways: L-serine -> serine biosynthesis
Expected taxonomic range: Opisthokonta; Archaea; Bacteria
